gfap (ZFIN:ZDB-GENE-990914-3)
Organism: Danio rerio
Type: Gene Ontology causal activity model

Other statements:
- gfap (located in cytoplasm) [direct assay: PMID 12801639]
- gfap (located in type III intermediate filament) [direct assay: PMID 12801639]